# CRIPT
Organism: Homo sapiens
Identifier: Q9P021
Protein name: Cysteine-rich PDZ-binding protein

Regulation collected from pathway and interaction resources:
MYC (Myc proto-oncogene protein) induces transcription of CRIPT [DoRothEA-A, HTRI, HTRIdb, RegNetwork, TRED, DoRothEA confidence A; PMID 12747840]
Binding partners, no direction known: DLG1 [BioGRID, HINT, HPRD, Lit-BM-17; PMID 12070168, 18951956, 24550280]; DLG2 [HINT, HPRD; PMID 12070168, 9581762]; DLG4 [CA1, Cui2007, DIP, DOMINO, HINT, HPRD, IntAct, Lit-BM-17, SPIKE, Wang; PMID 10570482, 9581762, 20018661, 11937501, 11744724, 26941280]; TUBB [Cui2007, HPRD, Wang; PMID 9581762]; UBQLN4 [HPRD, SPIKE; PMID 16713569, 17145710]

Intercellular roles and location: intracellular